Pathway figure: DDX5 and DDX17—multifaceted proteins in the regulation of tumorigenesis and tumor progression
Paper: DDX5 and DDX17—multifaceted proteins in the regulation of tumorigenesis and tumor progression. Kun Xu, et al. Front Oncol. 2022;12:943032. PMC9382309, F3
Possible Homo sapiens genes, matched automatically to the figure's text: MDM2, DDX5, DDX17
Possible Mus musculus genes, matched automatically to the figure's text: Mdm2, Ddx5, ac, Ddx17

Caption: DDX5/DDX17 play an extremely important role in the p53 signaling pathway. DDX5/DDX17 are coreguulators of p53, and DDX5 selectively regulates p53 mediation of growth arrest or apoptosis; DDX5 positively regulates the expression of p53 by inhibiting Δ133p53. In contrast, DDX17 negatively regulates p53 expression by inducing Mdm2 expression.
